ABHD4, abhydrolase domain containing 4 (Homo sapiens)

Lipid-related gene in the LIPID MAPS Proteome Database (LMP004491). Gene ID 63874. UniProt Q8TB40.

Synonyms: ABH4
Alternate names: abhydrolase domain-containing protein 4; alpha/beta-hydrolase 4; lyso-N-acylphosphatidylethanolamine lipase
Map Location: 14q11.2
EC Number: 3.1.1.-
Function: Lysophospholipase selective for N-acyl phosphatidylethanolamine (NAPE). Contributes to the biosynthesis of N-acyl ethanolamines, including the endocannabinoid anandamide by hydrolyzing the sn-1 and sn-2 acyl chains from N-acyl phosphatidylethanolamine (NAPE) generating glycerophospho-N-acyl ethanolamine (GP-NAE), an intermediate for N-acyl ethanolamine biosynthesis. Hydrolyzes substrates bearing saturated, monounsaturated, polyunsaturated N-acyl chains. Shows no significant activity towards other lysophospholipids, including lysophosphatidylcholine, lysophosphatidylethanolamine and lysophosphatidylserine (By similarity).
Similarity: Belongs to the peptidase S33 family. ABHD4/ABHD5 subfamily.
GO function: hydrolase activity (IEA)
GO process: lipid catabolic process (IEA)
Domains: Alpha/Beta hydrolase fold; Alpha/beta hydrolase fold-1